dehydroabietadienol + NADPH + O2 + H(+) = dehydroabietadienal + NADP(+) + 2 H2O
Rhea reaction RHEA:26257

Left side:
- dehydroabietadienol: CHEBI:52486; formula C20H30O, charge 0; SMILES CC(C)c1ccc2c(c1)CC[C@H]1[C@](C)(CO)CCC[C@]21C
- NADPH [NADPH(4−)]: CHEBI:57783; formula C21H26N7O17P3, charge -4; SMILES NC(=O)C1=CN([C@@H]2O[C@H](COP(=O)([O-])OP(=O)([O-])OC[C@H]3O[C@@H](n4cnc5c(N)ncnc54)[C@H](OP(=O)([O-])[O-])[C@@H]3O)[C@@H](O)[C@H]2O)C=CC1
- O2 [dioxygen]: CHEBI:15379; formula O2, charge 0; SMILES O=O
- H(+) [hydron]: CHEBI:15378; formula H, charge 1; SMILES [H+]
Right side:
- dehydroabietadienal: CHEBI:52487; formula C20H28O, charge 0; SMILES CC(C)c1ccc2c(c1)CC[C@H]1[C@](C)(C=O)CCC[C@]21C
- NADP(+) [NADP(3−)]: CHEBI:58349; formula C21H25N7O17P3, charge -3; SMILES NC(=O)c1ccc[n+]([C@@H]2O[C@H](COP(=O)([O-])OP(=O)([O-])OC[C@H]3O[C@@H](n4cnc5c(N)ncnc54)[C@H](OP(=O)([O-])[O-])[C@@H]3O)[C@@H](O)[C@H]2O)c1
- 2 x H2O [water]: CHEBI:15377; formula H2O, charge 0; SMILES O
Reaction SMILES (left to right): [H][C@@]12CCC3=C(C=CC(C(C)C)=C3)[C@@]1(C)CCC[C@@]2(C)CO.NC(=O)C1=CN([C@@H]2O[C@H](COP(=O)([O-])OP(=O)([O-])OC[C@H]3O[C@@H](N4C=NC5=C4N=CN=C5N)[C@H](OP(=O)([O-])[O-])[C@@H]3O)[C@@H](O)[C@H]2O)C=CC1.O=O.[H+]>>[H]C(=O)[C@]1(C)CCC[C@]2(C)C3=C(C=C(C(C)C)C=C3)CC[C@@]12[H].NC(=O)C1=CC=C[N+]([C@@H]2O[C@H](COP(=O)([O-])OP(=O)([O-])OC[C@H]3O[C@@H](N4C=NC5=C4N=CN=C5N)[C@H](OP(=O)([O-])[O-])[C@@H]3O)[C@@H](O)[C@H]2O)=C1.[H]O[H].[H]O[H]
Status: approved, chemically balanced.

Literature: PMID:15911762
